N-acetylleukotriene E4
Rattus norvegicus, Comparative Toxicogenomics Database, MeSH C047630

Effects on cell and tissue processes:
- [[Tetrachlorodibenzodioxin results in increased arachidonic acid metabolic process] which results in increased leukotriene metabolic process] which results in increased abundance of N-acetylleukotriene E4, in Liver (PMID 32387183)
